One lipid class (a kind of Globoside GalNAcGalGb3Cer), from SwissLipids.
SMILES: [C@@H]1([C@@H]([C@H]([C@@H]([C@H](O1)CO)O[C@H]2[C@@H]([C@H]([C@H]([C@H](O2)CO)O[C@@H]3[C@@H]([C@H]([C@H]([C@H](O3)CO)O)O[C@@H]4[C@@H]([C@H]([C@H]([C@H](O4)CO)O)O[C@H]5[C@@H]([C@H]([C@H]([C@H](O5)CO)O)O)NC(C)=O)O)O)O)O)O)O)OC[C@@H]([C@@H](CCCCCCCCCCCCCCC)O)NC(=O)*

The entry described above is Globoside GalNAcGalGb3Cer (d18:0).